TNFSF8: pathway-derived functional interactions
Reactome functional interaction network. Organism: Homo sapiens.

TNFSF8 is functionally linked, without direction, to [same complex, shared input] TNFRSF8.